Coenzyme A biosynthesis in Buchnera aphidicola subsp. Acyrthosiphon pisum (strain APS) (Acyrthosiphon pisum symbiotic bacterium)

Class: Cofactor biosynthesis

Sub-pathway: CoA from (R)-pantothenate
Step 4 of 5: Phosphopantetheine adenylyltransferase, gene coaD (BU583), UniProt P57643, EC 2.7.7.3
  (R)-4'-phosphopantetheine + ATP + H(+) = 3'-dephospho-CoA + diphosphate [RHEA:19801]
  Cofactors: Mg(2+)
  Location: Cytoplasm
  Function: Reversibly transfers an adenylyl group from ATP to 4'-phosphopantetheine, yielding dephospho-CoA (dPCoA) and pyrophosphate.
  Evidence for the pathway: by sequence model
Step 5 of 5: Dephospho-CoA kinase, gene coaE (BU203), UniProt P57299, EC 2.7.1.24
  3'-dephospho-CoA + ATP = ADP + CoA + H(+) [RHEA:18245]
  Location: Cytoplasm
  Function: Catalyzes the phosphorylation of the 3'-hydroxyl group of dephosphocoenzyme A to form coenzyme A.
  Evidence for the pathway: by sequence model
